Organism: Aeromonas hydrophila subsp. hydrophila (strain ATCC 7966 / DSM 30187 / BCRC 13018 / CCUG 14551 / JCM 1027 / KCTC 2358 / NCIMB 9240 / NCTC 8049)

Member: Undecaprenyl phosphate-alpha-4-amino-4-deoxy-L-arabinose arabinosyl transferase, gene arnT (AHA_0988), UniProt A0KGY4, EC 2.4.2.43
  4-amino-4-deoxy-alpha-L-arabinopyranosyl di-trans,octa-cis-undecaprenyl phosphate + lipid IVA = lipid IIA + di-trans,octa-cis-undecaprenyl phosphate.
  Location: Cell inner membrane; Multi-pass membrane protein
  Evidence for the pathway: by sequence model

Pathway: 4-amino-4-deoxy-beta-L-arabinose-lipid A biosynthesis (lipopolysaccharide metabolism) in Aeromonas hydrophila subsp. hydrophila (strain ATCC 7966 / DSM 30187 / BCRC 13018 / CCUG 14551 / JCM 1027 / KCTC 2358 / NCIMB 9240 / NCTC 8049).
